ethephon
organism not stated, Comparative Toxicogenomics Database, MeSH C005073

Ethephon results in decreased activity of protein:
- ACHE (PMID 21251949)
